Pathway: dimethylallyl diphosphate biosynthesis
Organism: Edwardsiella ictaluri (strain 93-146)

Class: Isoprenoid biosynthesis

Sub-pathway: dimethylallyl diphosphate from (2E)-4-hydroxy-3-methylbutenyl diphosphate
Step 1 of 1: 4-hydroxy-3-methylbut-2-enyl diphosphate reductase, gene ispH (NT01EI_0682), UniProt C5B7M7, EC 1.17.7.4
  isopentenyl diphosphate + 2 oxidized [2Fe-2S]-[ferredoxin] + H2O = (2E)-4-hydroxy-3-methylbut-2-enyl diphosphate + 2 reduced [2Fe-2S]-[ferredoxin] + 2 H(+) [RHEA:24488]
  dimethylallyl diphosphate + 2 oxidized [2Fe-2S]-[ferredoxin] + H2O = (2E)-4-hydroxy-3-methylbut-2-enyl diphosphate + 2 reduced [2Fe-2S]-[ferredoxin] + 2 H(+) [RHEA:24825]
  Cofactors: [4Fe-4S] cluster
  Evidence for the pathway: by sequence model
